Organism: Schizosaccharomyces pombe 972h-

Components:
- tsc1 (Tuberous sclerosis 1 protein homolog, UniProt Q09778)
- tsc2 (Tuberous sclerosis 2 protein homolog, UniProt Q9UUG9)

Evidence: physical interaction evidence used in manual assertion (ECO:0000353); intact:EBI-63985477
References: PMID 33534698, PMID 12136010

Complex: TSC1-TSC2 complex
Complex Portal accession: CPX-26484

Acts as a GTPase-activating protein (GAP) for the small GTPase rheb (O94363) thus negatively regulating tor1 (O14356) signaling.

Gene Ontology: negative regulation of TOR signaling (GO:0032007); TSC1-TSC2 complex (GO:0033596); GTPase activator activity (GO:0005096)